MNXR108542: ATP:hypotaurocyamine N-phosphotransferase

Reaction: H(+) (MNXM1) + ADP (MNXM40333) + N(omega)-phosphohypotaurocyamine (MNXM5228) = ATP (MNXM3) + hypotaurocyamine (MNXM4619)
Mass and charge balanced.
EC numbers: 2.7.3.6 (hypotaurocyamine kinase)

The same reaction in each source database:
- KEGG R03939 (ATP:hypotaurocyamine N-phosphotransferase): ATP + Hypotaurocyamine <=> ADP + N-Phosphohypotaurocyamine
- MetaCyc HYPOTAUROCYAMINE-KINASE-RXN: hypotaurocyamine + ATP = H+ + Nomega-phosphohypotaurocyamine + ADP
- Rhea 24008: hypotaurocyamine + ATP = N(omega)-phosphohypotaurocyamine + ADP + H(+)
- ModelSEED rxn39436 (ATP:hypotaurocyamine N-phosphotransferase): ATP + Hypotaurocyamine = ADP + H+ + N-Phosphohypotaurocyamine
